Organism: Anaerocellum thermophilum DSM 6725
Source: RegPrecise 3
Regulator type: RNA regulatory element
Size: 6 genes in 1 operons
Method: comparative genomics reconstruction; positions are relative to the first gene's start codon

Regulated operons:
Operon thiS-thiG-thiH-thiF-thiE-thiC
  Element: TGGTTTTAAGGGGGA... at -259 (score 57)
  thiS (Athe_0368): Sulfur carrier protein ThiS
  thiG (Athe_0369): Thiazole biosynthesis protein ThiG
  thiH (Athe_0370): 2-iminoacetate synthase (EC 1.3.99.n2)
  thiF (Athe_0371): Sulfur carrier protein adenylyltransferase ThiF
  thiE (Athe_0372): Thiamin-phosphate pyrophosphorylase (EC 2.5.1.3)
  thiC (Athe_0373): Thiamin biosynthesis protein ThiC

Regulon: TPP regulon
Biological process: Thiamine biosynthesis
Effector: Thiamine pyrophosphate
Regulator family: RF00059
Regulog: TPP - Thermoanaerobacterales
